glycoprotein-mannosyl O6-kinase
EC 2.7.1.183
Class: Transferases > Transferring phosphorus-containing groups > Phosphotransferases with an alcohol group as acceptor
Systematic name: ATP:O3-[N-acetyl-beta-D-galactosaminyl-(1->3)-N-acetyl-beta-D-glucosaminyl-(1->4)-alpha-D-mannosyl]-L-threonyl/L-seryl-[protein] 6-phosphotransferase
Also called: SGK196; protein O-mannose kinase

Reaction:
ATP + O3-[N-acetyl-beta-D-galactosaminyl-(1->3)-N-acetyl-beta-D-glucosaminyl-(1->4)-alpha-D-mannosyl]-L-threonyl/L-seryl-[protein] = ADP + O3-[N-acetyl-beta-D-galactosaminyl-(1->3)-N-acetyl-beta-D-glucosaminyl-(1->4)-alpha-D-(6-phospho)mannosyl]-L-threonyl/L-seryl-[protein]

Reactions in KEGG:
ATP + 3-O-[N-Acetyl-beta-D-galactosaminyl-(1->3)-N-acetyl-beta-D-glucosaminyl-(1->4)-alpha-D-mannosyl]-L-threonyl-[protein] <=> ADP + 3-O-[N-Acetyl-beta-D-galactosaminyl-(1->3)-N-acetyl-beta-D-glucosaminyl-(1->4)-alpha-D-(6-phospho)mannosyl]-L-threonyl-[protein] (R11400)
O-mannose core M3 + ATP <=> Phospho-core M3 + ADP (R12293)

Substrates:
ATP; O3-[N-acetyl-beta-D-galactosaminyl-(1->3)-N-acetyl-beta-D-glucosaminyl-(1->4)-alpha-D-mannosyl]-L-threonyl/L-seryl-[protein]

Products:
ADP; O3-[N-acetyl-beta-D-galactosaminyl-(1->3)-N-acetyl-beta-D-glucosaminyl-(1->4)-alpha-D-(6-phospho)mannosyl]-L-threonyl/L-seryl-[protein]

Pathways:
Mannose type O-glycan biosynthesis (map00515)
Metabolic pathways (map01100)

Comment:
In humans this phosphorylated trisaccharide is attached to an L-threonine residue of alpha-dystroglycan, an extracellular peripheral glycoprotein that acts as a receptor for extracellular matrix proteins containing laminin-G domains, and is important for its activity.

Orthologs:
glycoprotein-mannosyl O6-kinase (SGK196, K17547): human POMK

History:
EC 2.7.1.183 created 2014

References:
Yoshida-Moriguchi T et al. SGK196 is a glycosylation-specific O-mannose kinase required for dystroglycan function. Science 341:896-9 (2013) PMID:23929950
